Pathway figure: Summary of molecular basis on which epigallocatechin-3-gallate (EGCG) prevents chronic kidney disease (CKD) and renal fibrosis based on preclinical evidence
Paper: Molecular Mechanisms of Epigallocatechin-3-Gallate for Prevention of Chronic Kidney Disease and Renal Fibrosis: Preclinical Evidence. Rattiyaporn Kanlaya, et al. Curr Dev Nutr. 2019 Sep;3(9):nzz101. PMC6752729, FIGURE 1
Text mining of the figure suggests these Homo sapiens genes: CUL3, MPO, NQO1, CTNNB1, NLRP3, CDH1, CDH2

Caption: Summary of molecular basis on which epigallocatechin-3-gallate (EGCG) prevents chronic kidney disease (CKD) and renal fibrosis based on preclinical evidence. The anti–oxidative stress properties of EGCG are exerted through its inhibition of mitochondrial dysfunction and its induction of antioxidant enzymes via activation of the Nrf2/HO-1 signaling pathway. For its anti-inflammation property, EGCG inhibits NF-κB signaling and inflammasome formation resulting in inhibition of the inflammatory cascade. Moreover, EGCG exhibits an anti-EMT property through various signaling pathways, including TGF-β1/Smad, β-catenin, and Nrf2 pathways, to prevent fibrotic transdifferentiation by the EMT process. Shaded boxes (in light orange) represent molecular events that occur in CKD, which can be inhibited or prevented by EGCG. ARE, antioxidant responsive element; Cul3, cullin-3; E2, E2 ubiquitin-conjugating enzyme; ECM, extracellular matrix; EMT, epithelial mesenchymal transition; GPx, glutathione peroxidase; HO-1, heme oxygenase 1; Keap1, Kelch-like ECH-associated protein 1; MDA, malondialdehyde; MPO, myeloperoxidase; NLRP3, nucleotide-binding domain, leucine-rich repeat-containing family, pyrin domain-containing 3; NQO1, NAD(P)H:quinone oxidoreductase 1; Nrf2, nuclear factor erythroid 2-related factor 2; ROS, reactive oxygen species; SOD, superoxide dismutase; TGF-β1, transforming growth factor-β1; Ub, ubiquitin; ZO-1, zonula occludens-1; α-SMA, α-smooth muscle actin; 8-OHdG, 8-hydroxy-2'-deoxyguanosine.
